Standardized pathway diagram calculated with a structural equation model of antepartal hormones in pluriparous dairy cows
Antepartal insulin-like growth factor concentrations indicating differences in the metabolic adaptive capacity of dairy cows. Marion Piechotta, et al. J Vet Sci. 2014 Sep;15(3):343-352. PMC4178135, Fig. 3

Standardized pathway diagram calculated with a structural equation model of antepartal hormones in pluriparous dairy cows. The standardized path coefficients appear over or next to the respective pathways represented by arrows (p < 0.05). Endogenous dependent variables are shown in rectangles (LogIGF-I = logarithmic transformed insulin-like growth factor-I, LogGH = logarithmic transformed growth hormone, LogT3 = logarithmic transformed triiodothyronine, T4 = thyroxine. LogInsulin = logarithmic transformed insulin, LogE2 = logarithmic transformed 17β-estradiol, P4 = progesterone, HF = Holstein Frisian). The exogenous independent variable appears in the rectangle in the middle of the diagram (time = day -43 to 0 calving) while exogenous variables errors are shown in circles (e = error: eIGF-I = error of IGF-I, eIn = error of insulin, eT3 = error of T3, eP4 = error of P4, eGH = error of GH, eE2 = error of E2, eT4 = error of T4). Double-headed errors denoted these covariances. Model of squared multiple correlations were calculated and R-square values appear next to the rectangles containing the variables.

Automatic matches of the figure's words to Homo sapiens gene names (unchecked): ELN, CFI, AIC
